A mathematical model (Homo sapiens)

Compartments: bile (size 1) FMA:62971, NCIT:C13192; rest of body (size 1) FMA:62955, NCIT:C14250; gastrointestinal tract (size 1) FMA:71132, BTO:0000511; liver (size 1) FMA:7197, BTO:0000759; lung (size 1) FMA:7195, BTO:0000763; venous plasma (size 1) BTO:0000131, NCIT:C13356; arterial plasma (size 1) BTO:0000131, NCIT:C13356; portal plasma (size 1) BTO:0000131, NCIT:C13356; hepatic venous plasma (size 1) BTO:0000131, NCIT:C13356; feces (size 1) FMA:64183, NCIT:C13234; re tissue (size 1) FMA:45732, NCIT:C74601; re plasma (size 1) NCIT:C13356, BTO:0000131; gi tissue (size 1) FMA:45732, NCIT:C74601; gi plasma (size 1) NCIT:C13356, BTO:0000131; li tissue (size 1) FMA:45732, NCIT:C74601; li plasma (size 1) NCIT:C13356, BTO:0000131; lu tissue (size 1) FMA:45732, NCIT:C74601; lu plasma (size 1) NCIT:C13356, BTO:0000131

Species
- icg (rest): symbol Cre_plasma_icg; in re plasma; initial 0; CHEBI:31696; NCIT:C65913
- icg (gastrointestinal tract): symbol Cgi_plasma_icg; in gi plasma; initial 0; CHEBI:31696; NCIT:C65913
- icg (liver): symbol Cli_plasma_icg; in li plasma; initial 0; CHEBI:31696; NCIT:C65913
- icg (lung): symbol Clu_plasma_icg; in lu plasma; initial 0; CHEBI:31696; NCIT:C65913
- icg (venous plasma): symbol Cve_icg; in venous plasma; initial 0; CHEBI:31696; NCIT:C65913
- icg (arterial plasma): symbol Car_icg; in arterial plasma; initial 0; CHEBI:31696; NCIT:C65913
- icg (portal vein): symbol Cpo_icg; in portal plasma; initial 0; CHEBI:31696; NCIT:C65913
- icg (hepatic vein): symbol Chv_icg; in hepatic venous plasma; initial 0; CHEBI:31696; NCIT:C65913
- icg (feces): symbol Afeces_icg; in feces; initial 0; CHEBI:31696; NCIT:C65913

Reactions
1. iv icg: (nothing) => icg (venous plasma)
   rate = Ki_icg * IVDOSE_icg / Mr_icg
   NCIT:C38276
2. inflow rest icg: icg (arterial plasma) => icg (rest)
   rate = Qre * Car_icg
   NCIT:C16353, FMA:62955, NCIT:C14250
3. outflow rest icg: icg (rest) => icg (venous plasma)
   rate = Qre * Cre_plasma_icg
   NCIT:C16353, FMA:62955, NCIT:C14250
4. inflow gastrointestinal tract icg: icg (arterial plasma) => icg (gastrointestinal tract)
   rate = Qgi * Car_icg
   NCIT:C16353, FMA:71132, BTO:0000511, NCIT:C34082
5. outflow gastrointestinal tract icg: icg (gastrointestinal tract) => icg (portal vein)
   rate = Qgi * Cgi_plasma_icg
   NCIT:C16353, FMA:71132, BTO:0000511, NCIT:C34082
6. arterial inflow liver icg: icg (arterial plasma) => icg (liver)
   rate = (1 - f_shunts) * Qha * Car_icg
7. flow arterial shunts: icg (arterial plasma) => icg (hepatic vein)
   rate = f_shunts * Qha * Car_icg
8. outflow po icg: icg (portal vein) => icg (liver)
   rate = (1 - f_shunts) * Qpo * Cpo_icg
9. flow portal shunts: icg (portal vein) => icg (hepatic vein)
   rate = f_shunts * Qpo * Cpo_icg
10. outflow liver icg: icg (liver) => icg (hepatic vein)
   rate = (1 - f_shunts) * (Qpo + Qha) * Cli_plasma_icg
11. outflow hepatic vein icg: icg (hepatic vein) => icg (venous plasma)
   rate = Qh * Chv_icg
12. inflow lung icg: icg (venous plasma) => icg (lung)
   rate = Qlu * Cve_icg
13. outflow lung icg: icg (lung) => icg (arterial plasma)
   rate = Qlu * Clu_plasma_icg

Rules and equations
- FVre = 1 - (FVbi + FVgi + FVli + FVlu + FVve + FVar + FVpo + FVhv)
- FQre = 1 - Qh / Qlu
- BSA = 0.024265 * (BW / 1)^0.5378 * (HEIGHT / 1)^0.3964
- CO = BW * COBW * f_cardiac_output
- QC = CO / 1000 * 60
- Vbi = BW * FVbi
- Vgi = BW * FVgi
- Vli = BW * FVli * (1 - resection_rate)
- Vlu = BW * FVlu
- Vre = BW * FVre
- Vve = (1 - HCT) * (BW * FVve - FVve / (FVar + FVve + FVpo + FVhv) * BW * Fblood * (1 - (FVar + FVve + FVpo + FVhv)))
- Var = (1 - HCT) * (BW * FVar - FVar / (FVar + FVve + FVpo + FVhv) * BW * Fblood * (1 - (FVar + FVve + FVpo + FVhv)))
- Vpo = (1 - HCT) * (BW * FVpo - FVpo / (FVar + FVve + FVpo + FVhv) * BW * Fblood * (1 - (FVar + FVve + FVpo + FVhv)))
- Vhv = (1 - HCT) * (BW * FVhv - FVhv / (FVar + FVve + FVpo + FVhv) * BW * Fblood * (1 - (FVar + FVve + FVpo + FVhv)))
- Qlu = QC * FQlu
- Qre = QC * FQre
- Qh = QC * FQh * f_bloodflow * f_exercise
- Qgi = QC * FQgi * f_bloodflow
- Qpo = Qgi
- Qha = Qh - Qpo
- Vre_plasma = Vre * Fblood * (1 - HCT)
- Vre_tissue = Vre * (1 - Fblood)
- Vgi_plasma = Vgi * Fblood * (1 - HCT)
- Vgi_tissue = Vgi * (1 - Fblood)
- Vli_plasma = Vli * Fblood * (1 - HCT)
- Vli_tissue = Vli * (1 - f_tissue_loss) * (1 - Fblood)
- Vlu_plasma = Vlu * Fblood * (1 - HCT)
- Vlu_tissue = Vlu * (1 - Fblood)
- Ki_icg = 0.693 / ti_icg * 60
- Are_plasma_icg = Cre_plasma_icg * Vre_plasma
- Xre_plasma_icg = Are_plasma_icg * Mr_icg
- Mre_plasma_icg = Are_plasma_icg / Vre_plasma * Mr_icg
- Agi_plasma_icg = Cgi_plasma_icg * Vgi_plasma
- Xgi_plasma_icg = Agi_plasma_icg * Mr_icg
- Mgi_plasma_icg = Agi_plasma_icg / Vgi_plasma * Mr_icg
- Ali_plasma_icg = Cli_plasma_icg * Vli_plasma
- Xli_plasma_icg = Ali_plasma_icg * Mr_icg
- Mli_plasma_icg = Ali_plasma_icg / Vli_plasma * Mr_icg
- Alu_plasma_icg = Clu_plasma_icg * Vlu_plasma
- Xlu_plasma_icg = Alu_plasma_icg * Mr_icg
- Mlu_plasma_icg = Alu_plasma_icg / Vlu_plasma * Mr_icg
- Ave_icg = Cve_icg * Vve
- Xve_icg = Ave_icg * Mr_icg
- Mve_icg = Ave_icg / Vve * Mr_icg
- Aar_icg = Car_icg * Var
- Xar_icg = Aar_icg * Mr_icg
- Mar_icg = Aar_icg / Var * Mr_icg
- Apo_icg = Cpo_icg * Vpo
- Xpo_icg = Apo_icg * Mr_icg
- Mpo_icg = Apo_icg / Vpo * Mr_icg
- Ahv_icg = Chv_icg * Vhv
- Xhv_icg = Ahv_icg * Mr_icg
- Mhv_icg = Ahv_icg / Vhv * Mr_icg
- ER_icg = (Car_icg + 1e-07 - (Chv_icg + 1e-07)) / (Car_icg + 1e-07)
- CLinfusion_icg = Ri_icg / Mr_icg / (Cve_icg + 1e-12)
- d(IVDOSE_icg)/dt = (-iv_icg) * Mr_icg + Ri_icg
- d(cum_dose_icg)/dt = Ri_icg

Parameters
conversion_ml_per_l (volume conversion factor) = 1000 ml/l; conversion_l_per_ml (volume conversion factor) = 0.001 l/ml; BW (body weight [kg]) = 75 kg; HEIGHT (height [cm]) = 170 cm; COBW (cardiac output per bodyweight [ml/s/kg]) = 0.833333 ml/s/kg; Fblood (blood fraction of organ volume) = 0.02; HCT (hematocrit) = 0.51; FVgi (fractional tissue volume gastrointestinal tract) = 0.0171 l/kg; FVbi (fractional tissue volume bile) = 0.00071 l/kg; FVli (fractional tissue volume liver) = 0.021 l/kg; FVlu (fractional tissue volume lung) = 0.0076 l/kg; FVve (fractional tissue volume venous) = 0.0587 l/kg
FVar (fractional tissue volume arterial) = 0.0184 l/kg; FVpo (fractional tissue volume portal) = 0.001 l/kg; FVhv (fractional tissue volume hepatic venous) = 0.001 l/kg; FQgi (gastrointestinal tract fractional tissue blood flow) = 0.19; FQh (hepatic (venous side) fractional tissue blood flow) = 0.255; FQlu (lung fractional tissue blood flow) = 1; f_cirrhosis (severity of cirrhosis [0, 0.95]) = 0; f_shunts (fraction of portal venous blood shunted by the liver) = 0; f_tissue_loss (fraction of lost parenchymal liver volume) = 0; f_bloodflow (fractional change of hepatic blood flow) = 1; f_cardiac_output (fractional change of cardiac output) = 1; f_exercise (fractional blood flow change due to exercise) = 1
resection_rate (resection rate) = 0; Mr_icg (Molecular weight icg [g/mole]) = 774.965 g/mole; IVDOSE_icg (IV bolus dose icg [mg]) = 0 mg; ti_icg (injection time icg [s]) = 5 second; Ri_icg (Ri [mg/min] rate of infusion icg) = 0 mg/min; cum_dose_icg (Cumulative dose due to infusion icg) = 0 mg

This is whole-body PBPK model of ICG (SBML model, repository matthiaskoenig/sbmlutils).

Organism: Homo sapiens

Whole-body PBPK model of ICG
Description
Model for whole-body distribution and elimination of indocyanine green encoded in SBML format.
Assumptions:
icg is only metabolized in the liver
The content of this model has been carefully created in a manual research effort. This file has been created by Matthias König using sbmlutils. For questions contact [e-mail removed].
Copyright © 2021 Matthias König.
This work is licensed under a Creative Commons Attribution 4.0 International License.
Redistribution and use of any part of this model, with or without modification, are permitted provided that the following conditions are met:
Redistributions of this SBML file must retain the above copyright notice, this list of conditions and the following disclaimer.
Redistributions in a different form must reproduce the above copyright notice, this list of conditions and the following disclaimer in the documentation and/or other materials provided with the distribution.